Pathway figure: Genes were clustered in the PPI network according to string database (genes from top 10 predicted pathways in BQG-treated group versus BLM group)
Paper: Bufei Qingyu Granules Inhibit the Development of Systemic Sclerosis via Notch-1/Jagged-2 Signaling Pathway. Minhui Su, et al. Evid Based Complement Alternat Med. 2019;2019:6709278. PMC6633870, F7
Text mining of the figure suggests these Homo sapiens genes: RPRM, RARA, RASAL1, BOK, FES, BAX, NOTCH1, STH, GRB2, SESN2, NCK2, RGL2, MAP3K14, MAPK13, NCOR2, CDKN2B, MAP2, FZD8, PAK4
